Oligosaccharides determinants for lectin binding affinity
Focused glycomic analysis of the N-linked glycan biosynthetic pathway in ovarian cancer. Karen L. Abbott, et al. Proteomics. ;8(16):3210-3220. PMC3970323, F3

Oligosaccharides determinants for lectin binding affinity. Examples of structures with important binding determinants from each lectin circled.
